Organism: Pseudomonas aeruginosa PAO1
Location: Cytoplasmic
General function: transport, phosphorylation, phosphoenolpyruvate-dependent sugar phosphotransferase system, fructose import
Specific function: transporter activity, catalytic activity, transferase activity, transferring phosphorus-containing groups

Gene Ontology:
Function: transporter activity; catalytic activity; transferase activity, transferring phosphorus-containing groups
Process: transport; phosphorylation; phosphoenolpyruvate-dependent sugar phosphotransferase system; fructose import

Protein: phosphotransferase system transporter enzyme I, FruI (fruI, PA3562); also called fruI; ptsI